Compound: Menadione
KEGG compound C05377
Also called: Vitamin K3; 2-Methyl-1,4-naphthoquinone

[Properties]
Formula: C11H8O2
Exact mass: 172.0524
Mol weight: 172.18

[Pathways]
Vitamin digestion and absorption (map04977)

[Classification]
Lipids > PR  Prenol lipids > PR02 Quinones and hydroquinones > PR0203 Vitamin K

[Comment]
Same as: D02335

[Cross-references]
CAS: 58-27-5
PubChem: 7751
ChEBI: 28869
PDB-CCD: VK3[PDBj]
J-GLOBAL: J4.591H
